CpxQ regulon
Escherichia coli K-12 MG1655, RegulonDB 14.5

Encoded by: cpxQ
Also called: CpxQ
Regulator type: small RNA
Targets: 3 genes (0 activated, 3 repressed, 0 both)
Sequences: binding site in capitals, flanks in lower case

Regulated transcription units and genes:
- cpxP: cpxP, periplasmic protein CpxP
    repressor; weak evidence (gene expression analysis; inferred from mutant phenotype). PMID 27048800
- skp: skp, periplasmic chaperone Skp
    repressor; weak evidence (inferred from expression pattern). PMID 27048800
- cfa: cfa, cyclopropane fatty acyl phospholipid synthase
    repressor, site tagtcatttcGGCAAGGgttcctcctt at -132.0 from the first gene; strong evidence (inferred from expression pattern; site mutation; inferred from physical interaction). PMID 31308070
